Organism: Homo sapiens
Source: MatrixDB, functional category of intercellular communication

Members (1882):
1. , A1BG, A2ML1, AADACL2, ABHD15, ABHD18, ABI3BP, ABO, ACAA1, ACAN, ACLY, ACP3, ACP7, ACR, ACRBP, ACTA1, ACTA2, ACTB, ACTBL2, ACTC1, ACTG1, ACTG2, ACTN1, ACTN2, ACTN4, ACTR10, ACTR1B, ACTR2, ADAM28, ADAMDEC1, ADAMTS10, ADAMTS13, ADAMTS14, ADAMTS15, ADAMTS16, ADAMTS17, ADAMTS18, ADAMTS19, ADAMTS2, ADAMTS20, ADAMTS3, ADAMTS6, ADAMTS8, ADAMTS9, ADAMTSL1, ADAMTSL2, ADAMTSL3, ADAMTSL4, ADAMTSL5, ADCK1
2. ADCY10, ADGRB1, ADGRB2, ADGRE3, ADGRE4P, ADISSP, ADM, ADM2, ADM5, ADNP, ADPGK, ADPRH, AFM, AFP, AGA, AGGF1, AGL, AGRP, AIFM2, AIMP1, AKR1A1, AKR1B10, ALAD, ALDH3A1, ALDOA, ALDOC, ALKAL1, ALPL, AMBN, AMBP, AMELX, AMELY, AMPD3, AMTN, AMY1A, AMY1B, AMY1C, AMY2B, ANGPTL1, ANGPTL4, ANGPTL5, ANGPTL6, ANGPTL7, ANGPTL8, ANKH, ANOS1, ANXA13, ANXA2P2, ANXA5, ANXA9
3. APAF1, APELA, APOA5, APOB, APOC3, APOC4, APOD, APOF, APOH, APOL1, APOL2, APOL3, APOL4, APOL5, APOL6, APOLD1, APOM, APOO, APOOL, APRT, AREG, ARHGAP45, ARHGAP9, ARMC8, ARPC5, ARSA, ARSB, ARSG, ARSI, ARSJ, ARSK, ART3, ART4, ART5, ASIP, ASPN, ATG7, ATXN10, AZU1, B3GAT1, B4GALT1, B4GALT4, BAGE, BAGE2, BAGE3, BAGE4, BAGE5, BGLAP, BIN2, BIVM
4. BLOC1S1, BMP5, BMP7, BMP8A, BMPER, BPI, BPIFA1, BPIFA2, BPIFA3, BPIFA4P, BPIFB1, BPIFB2, BPIFB3, BPIFB4, BPIFB6, BPIFC, BRICD5, BRINP2, BRINP3, BSPH1, BTBD17, BTC, BTD, C14orf93, C15orf61, C17orf67, C17orf99, C1QA, C1QB, C1QC, C1QTNF1, C1QTNF12, C1QTNF2, C1QTNF3, C1QTNF6, C1QTNF7, C1QTNF8, C1RL, C1orf54, C2, C2orf66, C3P1, C3orf33, C4BPB, C6, C6orf120, C6orf15, C7, C8A, C8B
5. C8G, C9, C9orf72, CA11, CA6, CAB39, CABP1, CABP4, CABYR, CALCA, CALCB, CALML5, CALU, CAND1, CANT1, CAPZA1, CAPZA2, CARTPT, CBLIF, CBLN2, CBLN3, CBLN4, CBR3, CCBE1, CCDC126, CCDC134, CCDC3, CCDC39, CCDC40, CCDC80, CCER2, CCL11, CCL15, CCL22, CCL23, CCL24, CCL25, CCL26, CCL27, CCL28, CCL4L1, CCN2, CCN4, CCN5, CCT2, CCT8, CD109, CD164, CD180, CD1A
6. CD1B, CD1C, CD1D, CD1E, CD200R1, CD248, CD300H, CD300LD-AS1, CD34, CD36, CD5L, CD6, CD99L2, CDC37L1, CDCP1, CDCP2, CDH11, CDH13, CDSN, CEACAM16, CEACAM7, CECR9, CELA1, CELA2A, CELA2B, CELA3A, CELA3B, CELF2-AS1, CEMIP, CEP164, CEP290, CES1P1, CES4A, CES5A, CETP, CFAP221, CFAP43, CFAP45, CFAP53, CFAP54, CFAP58, CFC1B, CFHR1, CFHR2, CFHR3, CFHR4, CFHR5, CFL1, CFL2, CGREF1
7. CHADL, CHGA, CHGB, CHI3L2, CHID1, CHIT1, CHL1, CHRD, CHRDL1, CHST9, CHSY1, CILP, CILP2, CKB, CKLF, CKM, CLCA1, CLCA2, CLCA4, CLEC11A, CLEC18A, CLEC18B, CLEC18C, CLEC19A, CLEC3A, CLEC3B, CLIC1, CLPS, CLPSL1, CLPSL2, CLSTN1, CLUL1, CMTM1, CMTM2, CMTM3, CMTM5, CMTM7, CMTM8, CNMD, CNN2, CNOT1, CNP, CNPY4, CNTN3, CNTN4, CNTN5, CNTNAP3, COCH, COL23A1, COL25A1
8. COL6A5, COL6A6, COLEC10, COMMD3, COMMD9, COPA, CORIN, COTL1, CPA2, CPA3, CPA6, CPAMD8, CPE, CPNE9, CPO, CPPED1, CPQ, CPXM1, CPXM2, CPZ, CRACR2A, CRB1, CREG1, CREG2, CRHBP, CRIM1, CRIPTO3, CRISP1, CRISP2, CRISP3, CRISPLD1, CRISPLD2, CRTAC1, CRTAP, CRY2, CSF3R, CSN1S1, CSN2, CSN3, CSPG4, CST1, CST11, CST2, CST3, CST4, CST5, CST7, CST8, CST9, CST9L
9. CST9LP1, CSTA, CSTB, CSTL1, CTBS, CTF1, CTHRC1, CTRB1, CTRB2, CTRL, CTSH, CTSO, CTSW, CUZD1, CXCL11, CXCL14, CXCL16, CXCL17, CXCL6, CXCL9, CYB5D2, CYB5R3, CYFIP1, CYRIB, CYTL1, DAND5, DAW1, DBNL, DCD, DCN, DDB1, DDT, DDTL, DDX3X, DEAF1, DEFA1B, DEFA3, DEFA4, DEFA5, DEFA6, DEFB103B, DEFB104A, DEFB105A, DEFB107B, DEFB108A, DEFB108B, DEFB109B, DEFB110, DEFB112, DEFB113
10. DEFB114, DEFB115, DEFB116, DEFB118, DEFB119, DEFB121, DEFB123, DEFB124, DEFB125, DEFB126, DEFB127, DEFB128, DEFB129, DEFB130A, DEFB130B, DEFB131A, DEFB131B, DEFB132, DEFB133, DEFB134, DEFB135, DEFB136, DERA, DHRS11, DHRS13, DHRS4L2, DHRSX, DIPK2A, DIPK2B, DKK1, DKK2, DKK3, DKKL1, DLG3, DMKN, DMP1, DMXL2, DNAAF1, DNAAF11, DNAAF19, DNAAF2, DNAAF4, DNAH1, DNAH11, DNAH5, DNAH9, DNAI1, DNAJB11, DNAJC3, DNAJC9
11. DNASE1, DNASE1L1, DNASE1L2, DNASE1L3, DNASE2B, DOCK2, DPCD, DPT, DPYSL3, DSC3, DSCAM, DSCAML1, DSN1, DSPP, DYNC1H1, DYNC2I1, DYNLT1, ECM1, ECM2, ECRG4, EDDM13, EDDM3A, EDDM3B, EDN2, EEF1A1, EEF1A1P5, EFEMP1, EFEMP2, EGFL6, EGFLAM, EIF2A, ELFN1, ELFN2, ELN, ELOA, ELSPBP1, EMC10, EMCN, EMID1, EMILIN1, EMILIN2, EMILIN3, ENAM, ENDOD1, ENHO, ENO2, ENO3, ENOX1, ENOX2, ENPP5
12. ENPP6, ENTPD5, ENTPD6, EPDR1, EPO, EPPIN, EPX, EPYC, ERFE, ERO1A, ERP44, ERVH48-1, ERVMER34-1, ESF1, ESM1, EXOC3-AS1, EXTL2, EYS, F13B, F2RL2, FAF2, FAM151A, FAM151B, FAM174C, FAM180A, FAM180B, FAM184A, FAM20A, FAM20C, FAM237A, FAM237B, FAM24A, FAM24B, FAM3A, FAM3B, FAM3D, FASLG, FAU, FBLN1, FBLN7, FBN2, FBN3, FBXO45, FCGBP, FCN3, FDCSP, FERMT3, FETUB, FGF12, FGF21
13. FGF22, FGF23, FGF3, FGF4, FGF5, FGF6, FGF7, FGF8, FGFBP1, FGFBP2, FGFBP3, FGL2, FIBCD1, FIBIN, FJX1, FKBPL, FKRP, FKTN, FLG2, FLNA, FMOD, FNDC1, FNDC4, FNDC7, FRAS1, FREM1, FREM2, FREM3, FRMD4B, FRMD7, FRZB, FSTL4, FSTL5, FTH1, FTL, FUCA1, FUCA2, FUT6, GAL, GALNT1, GALNT2, GALP, GAS8, GASK1A, GBP1, GCA, GCNT1, GDF1, GDF10, GDF3
14. GDF6, GDF7, GDI2, GDNF, GFOD1, GFOD2, GH2, GHDC, GHRH, GHRL, GIP, GKN1, GKN2, GKN3P, GLA, GLB1, GLB1L, GLB1L2, GLDN, GLE1, GLIPR1, GLIPR1L1, GLIPR1L2, GLIPR2, GLT1D1, GM2A, GNAS, GNB2, GNL1, GNL3, GNLY, GNRH2, GNS, GOLGA7, GOLM1, GP2, GPC6, GPIHBP1, GPLD1, GPR15LG, GPX3, GPX5, GPX6, GPX7, GRN, GRP, GSDMD, GSN, GTPBP2, GUCA2A
15. GUSB, GYG1, GZMK, GZMM, H2BC11, H2BC12, H2BC12L, H2BC21, H2BC7, H3-3A, H3C11, H3C15, H4C4, HABP2, HABP4, HAMP, HAPLN1, HAPLN2, HAPLN3, HAPLN4, HBA2, HBB, HCG22, HEBP1, HEBP2, HEG1, HEXB, HFE, HHIPL1, HHIPL2, HHLA1, HILPDA, HJV, HK3, HLA-F, HLA-H, HMCN1, HMCN2, HMGB1, HMGB2, HMGN2, HMSD, HNRNPC, HPR, HPSE2, HPX, HRG, HRNR, HSD11B1L, HSPB1
16. HSPB6, HSPBP1, HSPD1, HSPG2, HSPH1, HTN1, HTN3, HTRA3, HTRA4, HUWE1, HYAL1, HYAL3, HYOU1, IBSP, IFI30, IFI35, IFNA10, IFNE, IFNK, IFNL4, IGF2, IGFALS, IGFBP1, IGFBP2, IGFBP3, IGFBP5, IGFBP6, IGFBP7, IGFBPL1, IGFL1, IGFL2, IGFL4, IGHA2, IGHD1-1, IGHG2, IGHG3, IGHG4, IGHJ1, IGHV1-18, IGHV1-2, IGHV1-24, IGHV1-3, IGHV1-38-4, IGHV1-45, IGHV1-46, IGHV1-58, IGHV1-69, IGHV1-69-2, IGHV1-69D, IGHV1-8
17. IGHV2-26, IGHV2-5, IGHV2-70, IGHV2-70D, IGHV3-11, IGHV3-13, IGHV3-15, IGHV3-16, IGHV3-20, IGHV3-21, IGHV3-23, IGHV3-30, IGHV3-30-3, IGHV3-30-5, IGHV3-33, IGHV3-35, IGHV3-38, IGHV3-38-3, IGHV3-43, IGHV3-43D, IGHV3-48, IGHV3-49, IGHV3-53, IGHV3-64, IGHV3-64D, IGHV3-66, IGHV3-7, IGHV3-72, IGHV3-73, IGHV3-74, IGHV3-9, IGHV4-28, IGHV4-30-2, IGHV4-30-4, IGHV4-31, IGHV4-34, IGHV4-38-2, IGHV4-39, IGHV4-4, IGHV4-59, IGHV4-61, IGHV5-10-1, IGHV5-51, IGHV6-1, IGHV7-4-1, IGHV7-81, IGHV8-51-1, IGIP, IGKC, IGKJ1
18. IGKV1-12, IGKV1-13, IGKV1-16, IGKV1-17, IGKV1-27, IGKV1-33, IGKV1-37, IGKV1-39, IGKV1-5, IGKV1-6, IGKV1-8, IGKV1-9, IGKV1D-12, IGKV1D-13, IGKV1D-16, IGKV1D-17, IGKV1D-33, IGKV1D-37, IGKV1D-39, IGKV1D-42, IGKV1D-43, IGKV1D-8, IGKV2-24, IGKV2-28, IGKV2-29, IGKV2-30, IGKV2-40, IGKV2D-24, IGKV2D-26, IGKV2D-28, IGKV2D-29, IGKV2D-30, IGKV2D-40, IGKV3-11, IGKV3-15, IGKV3-20, IGKV3-7, IGKV3D-11, IGKV3D-15, IGKV3D-20, IGKV3D-7, IGKV4-1, IGKV5-2, IGKV6-21, IGKV6D-21, IGKV6D-41, IGLC2, IGLC3, IGLC6, IGLC7
19. IGLJ1, IGLL1, IGLON5, IGLV1-36, IGLV1-40, IGLV1-44, IGLV1-47, IGLV1-50, IGLV1-51, IGLV10-54, IGLV11-55, IGLV2-11, IGLV2-14, IGLV2-18, IGLV2-23, IGLV2-33, IGLV2-8, IGLV3-1, IGLV3-10, IGLV3-12, IGLV3-16, IGLV3-19, IGLV3-21, IGLV3-22, IGLV3-25, IGLV3-27, IGLV3-32, IGLV3-9, IGLV4-3, IGLV4-60, IGLV4-69, IGLV5-37, IGLV5-39, IGLV5-45, IGLV5-48, IGLV5-52, IGLV6-57, IGLV7-43, IGLV7-46, IGLV8-61, IGLV9-49, IGSF1, IGSF10, IL11, IL16, IL17D, IL19, IL1F10, IL20, IL21
20. IL22RA2, IL24, IL3, IL31, IL32, IL33, IL36A, IL36B, IL36G, IL4I1, IL7, ILF2, ILF3, IMPG1, IMPG2, INA, INHBC, INS-IGF2, INSL4, INSL6, IRF2BPL, IRX2-DT, ISG15, ISLR, ISM2, IST1, ITGBL1, ITIH1, ITIH3, ITIH4, ITIH5, ITIH6, ITLN2, ITM2B, IZUMO4, JCHAIN, JHY, JUP, KARS1, KATNIP, KAZALD1, KCMF1, KCNJ5-AS1, KCP, KERA, KIF27, KIR3DX1, KIRREL3, KISS1, KLHL17
21. KLHL34, KLK10, KLK11, KLK12, KLK13, KLK14, KLK15, KLK2, KLK9, KPNB1, KRIT1, KRT1, KRT10, KRT2, KRT31, KRT33A, KRT33B, KRT34, KRT35, KRT78, KRT81, KRT83, KRT85, KRT86, KRT87P, KRT9, KRTDAP, LACRT, LAD1, LAIR2, LALBA, LAMB4, LAS2, LBP, LCAT, LCN10, LCN12, LCN15, LCN1P1, LCN6, LCN8, LCN9, LCP1, LEAP2, LEG1, LEP, LFNG, LGALS4, LGALS7B, LGI1
22. LGI2, LGI3, LGI4, LHCGR, LIF, LILRA5, LIME1, LINC00305, LINC03122, LINGO3, LINGO4, LIPC, LIPG, LIPH, LIPI, LIPK, LIPM, LIPN, LLCFC1, LMAN2, LOX, LOXL1, LOXL3, LOXL4, LPAL2, LPO, LRCOL1, LRG1, LRIG1, LRIG2, LRIG3, LRRC15, LRRC17, LRRC24, LRRC32, LRRC3B, LRRC3C, LRRC7, LRRN1, LRRN2, LRRN3, LRRTM1, LSAMP, LTBP1, LTBP2, LUM, LUZP2, LXN, LY6D, LY6E
23. LY6G5B, LY6G5C, LY6G6C, LY6G6D, LY6K, LY86, LYG1, LYG2, LYPD2, LYPD4, LYPD5, LYPD6, LYPD6B, LYPD8, LYZL1, LYZL2, LYZL4, LYZL6, MAGED2, MAMDC2, MAN2B1, MANF, MAPK15, MARCOL, MASP2, MATN2, MATN3, MATN4, MBL2, MCF2L, MDFIC, MDGA2, MDH1, MDS2, MECP2, MEGF6, MEGF9, MELTF, MENT, MEP1A, MEP1B, MEPE, METRN, METRNL, METTL24, MFAP2, MFAP3, MFAP4, MFAP5, MFNG
24. MGP, MINPP1, MMEL1, MMP11, MMP15, MMP16, MMP17, MMP20, MMP21, MMP24, MMP25, MMP27, MMP28, MMRN1, MMTAG2, MOV10, MOXD1, MOXD2P, MPEG1, MRGPRD, MROH7, MRPL18, MSLN, MSMP, MST1L, MT-RNR1, MT-RNR2, MT3, MTCL1, MTCL2, MTCL3, MTHFD2, MTMR4, MTRNR2L1, MTRNR2L10, MTRNR2L11, MTRNR2L12, MTRNR2L13, MTRNR2L2, MTRNR2L3, MTRNR2L4, MTRNR2L5, MTRNR2L6, MTRNR2L7, MTRNR2L8, MTRNR2L9, MTUS1, MUC13, MUC15, MUC17
25. MUC19, MUC20, MUC3A, MUC4, MUC5B, MUC6, MUCL1, MVP, MXRA5, MYDGF, MZB1, NAPRT, NAPSA, NAXE, NCAN, NCOA5, NDFIP1, NDNF, NDUFAF7, NEK10, NELL2, NENF, NEU1, NFKB1, NGRN, NHLRC2, NHLRC3, NICOL1, NID1, NID2, NINJ1, NIT2, NLN, NME2, NME5, NMI, NMS, NODAL, NOG, NOTCH2NLA, NOTCH2NLB, NOTCH2NLC, NOTUM, NPB, NPC2, NPHP3, NPIPB15, NPIPB7, NPNT, NPPA
26. NPPB, NPPC, NPS, NPTX2, NPVF, NPW, NRCAM, NRG1, NRG2, NRG3, NRG4, NRN1, NRN1L, NRROS, NTM, NTN3, NTN4, NTN5, NTNG1, NUCB1, NUCB2, NUDT1, NXPE1, NXPE3, NXPH1, NXPH2, NXPH3, NXPH4, NYX, OAS1, OAS3, OBP2B, OC90, ODAD3, ODAD4, ODAM, ODAPH, OFD1, OGN, OLA1, OLFM1, OLFM2, OLFM3, OLFM4, OLFML1, OLFML2A, OLFML2B, OLFML3, OOSP1, OOSP2
27. OOSP3, OOSP4A, OOSP4B, OPRPN, OPTC, ORM2, OSTF1, OSTN, OTOG, OTOGL, OTOL1, OTOR, OTOS, OVCH1, OVCH2, OVGP1, OVOS1, P3H1, PA2G4, PADI2, PAEP, PAFAH1B2, PAM, PAMR1, PAPLN, PAPPA, PAPPA2, PATE1, PATE2, PATE3, PATE4, PCDH15, PCOLCE, PCOLCE2, PCSK1, PCSK5, PCSK6, PCYOX1L, PDAP1, PDCD1LG2, PDE4C, PDGFRL, PDIA3, PDIA4, PDIA6, PDXK, PDZD11, PDZD2, PDZD7, PFKL
28. PGAM1, PGK1, PGLYRP1, PGLYRP2, PGLYRP3, PGLYRP4, PGM1, PGM2, PHOSPHO1, PI15, PI16, PIBF1, PIK3IP1, PINLYP, PKD1L1-AS1, PKDCC, PKHD1L1, PLA1A, PLA2G12A, PLA2G12B, PLA2G15, PLA2G2C, PLA2G2D, PLA2G2F, PLA2G3, PLA2G4B, PLA2G5, PLA2G6, PLA2R1, PLAC1, PLAC8, PLAC9, PLBD1, PLBD2, PLEK, PLEKHH3, PLEKHO2, PLET1, PLGLA, PLGLB1, PLIN2, PLOD3, PLTP, PLXDC1, PM20D1, PMCHL1, PMPCA, PNLIP, PNLIPRP1, PNLIPRP2
29. PNLIPRP3, PNOC, PODN, PODNL1, PODXL, POLGARF, PON2, POP1, POSTN, POTEE, POTEF, POTEI, POTEJ, POTEKP, PPFIBP2, PPIE, PPT1, PPY, PRADC1, PRAP1, PRB1, PRB2, PRB3, PRB4, PRCD, PRDX1, PRDX4, PRDX5, PRDX6, PRELP, PRF1, PRG2, PRG4, PRH2, PRL, PRLH, PRND, PRNT, PROK2, PROM1, PROZ, PRR4, PRRG1, PRRG2, PRRG3, PRRG4, PRSS22, PRSS27, PRSS29P, PRSS35
30. PRSS36, PRSS37, PRSS38, PRSS3P2, PRSS41, PRSS42P, PRSS45P, PRSS47P, PRSS48, PRSS51, PRSS53, PRSS54, PRSS56, PRSS58, PRTG, PRXL2A, PSAPL1, PSCA, PSG2, PSG7, PSMA2, PSMA5, PSMB1, PSMB7, PSMC2, PSMC3, PSMD1, PSMD11, PSMD12, PSMD13, PSMD14, PSMD2, PSMD3, PSMD6, PSMD7, PSORS1C2, PSPN, PTGFR, PTHLH, PTX3, PTX4, PXDN, PYCARD, PYGB, PYGL, PYY2, PYY3, PZP, QRFP, QSOX1
31. QSOX2, R3HDML, RAB11FIP4, RAET1E, RAET1G, RALGAPA2, RARRES1, RBBP8NL, RBMX, RBP3, RDX, REG1A, REG1B, REG3A, REG3G, REG4, RETN, RETNLB, RFNG, RFX3, RNASE10, RNASE11, RNASE12, RNASE13, RNASE2, RNASE6, RNASE8, RNASE9, RNASET2, RNLS, RNPEP, ROPN1L, RPL39, RPS27A, RPTN, RS1, RSPH4A, RSPO1, RSPO2, RSPO3, RSPO4, RSPRY1, RTBDN, RTN3, S100A7A, S100A7L2, S100G, SAA4, SAMD1, SBSPON
32. SCCPDH, SCG2, SCG3, SCG5, SCGB1A1, SCGB1C1, SCGB1C2, SCGB1D1, SCGB1D2, SCGB1D4, SCGB2A1, SCGB2A2, SCGB2B2, SCGB3A1, SCGB3A2, SCGN, SCN1B, SCPPPQ1, SCRG1, SCT, SCUBE1, SCUBE2, SCUBE3, SDCBP, SECTM1, SELENBP1, SELENOP, SELL, SEMA3D, SEMG1, SEMG2, SERPINA10, SERPINA11, SERPINA12, SERPINA13P, SERPINA2, SERPINA3, SERPINA4, SERPINA5, SERPINA6, SERPINA9, SERPINB1, SERPINB10, SERPINB11, SERPINB12, SERPINB13, SERPINB2, SERPINB3, SERPINB4, SERPINB5
33. SERPINB6, SERPINB7, SERPINB8, SERPINB9, SERPIND1, SERPINE3, SERPINF2, SERPINH1, SERPINI1, SERPINI2, SFN, SFRP1, SFRP2, SFRP4, SFRP5, SFTA2, SFTA3, SFTPA1, SFTPA2, SFTPB, SFTPC, SH3BGRL, SHBG, SIAE, SIGLEC1, SIGLEC6, SIL1, SIPA1L3, SIRPD, SLIT1, SLIT3, SLPI, SLURP1, SLURP2, SMIM20, SMOC1, SMOC2, SMPD3, SMPDL3B, SMR3A, SMR3B, SNED1, SNORC, SOD1, SOD3, SORD, SOST, SOSTDC1, SPA17, SPACA3
34. SPACA4, SPACA5B, SPACA7, SPAG11A, SPAG11B, SPAG16, SPAG17, SPAG6, SPARCL1, SPATA20, SPATA6, SPEF2, SPINK13, SPINK14, SPINK2, SPINK4, SPINK5, SPINK6, SPINK7, SPINK8, SPINK9, SPINT2, SPINT3, SPINT4, SPN, SPOCK1, SPOCK2, SPOCK3, SPP2, SPRN, SPRR2A, SPX, SRP14, SRPX2, SSBP3-AS1, SSC4D, SSC5D, SSH2, SSPOP, ST3GAL2, ST3GAL3, ST3GAL4, ST8SIA2, STAG3, STATH, STC1, STC2, STK11IP, STOM, STRCP1
35. STX1A, STX2, STX4, STXBP2, SULF1, SULF2, SUPT20HL2, SUSD2, SUSD4, SVBP, SVEP1, TAC4, TAFA1, TAFA2, TAFA3, TAFA4, TAFA5, TAGLN2, TBC1D15, TCN1, TCTN1, TECTA, TECTB, TENM1, TEX101, TEX264, TFF2, TFPI2, TGFBI, THBS3, THEM6, THNSL2, THSD1, THSD4, THSD7A, THY1, TIMD4, TIMM8B, TIMP4, TINAG, TINAGL1, TLE2, TLL1, TLL2, TMC8, TMEFF2, TMEM25, TMEM98, TMPRSS11A, TMPRSS11E
36. TMPRSS11F, TMPRSS4, TMSB4X, TMT1A, TNFAIP2, TNFAIP6, TNFRSF18, TNFRSF6B, TNFSF12, TNFSF13, TNFSF8, TNN, TNR, TNXB, TOLLIP, TOR2A, TOR4A, TPI1, TPSB2, TPSD1, TPSG1, TPT1, TRAPPC1, TRAV14DV4, TRAV19, TRAV2, TRAV38-1, TRAV38-2DV8, TRDV1, TREML4, TRH, TRIM75, TSKU, TSPEAR, TST, TTLL1, TUB, TUBA4A, TUFT1, TULP2, TULP3, TUT4, TWSG1, TXLNA, TXN, TXNDC5, UACA, UBB, UBC, UBN2
37. UCMA, UCN, UCN2, UCN3, ULBP2, UMOD, UMODL1, UNC13D, USPL1, UTP11, UTS2, VASH1, VASH2, VAT1, VCP, VEGFD, VGF, VIT, VMO1, VNN2, VPREB1, VPREB3, VSTM1, VSTM2A, VSTM2L, VSTM4, VTI1B, VWA1, VWA2, VWA3A, VWA5B1, VWA7, VWC2L, VWCE, VWDE, WDR1, WFDC1, WFDC10A, WFDC10B, WFDC11, WFDC12, WFDC13, WFDC2, WFDC3, WFDC5, WFDC6, WFDC8, WFDC9, WIF1, WNT1
38. WNT10B, WNT11, WNT16, WNT2, WNT2B, WNT6, WNT8A, WNT8B, WNT9A, WNT9B, XCL2, XPNPEP2, XRCC5, XRCC6, XYLT1, XYLT2, YPEL5, YWHAZ, ZAN, ZBED3, ZFC3H1, ZG16, ZNF22-AS1, ZNF446, ZNF649, ZNF653, ZP1, ZP4, ZPBP, ZPBP2, ZPLD1, ZSWIM5

Category: ecm